The NLRP3 inflammasome signaling pathway
Questions and controversies in innate immune research: what is the physiological role of NLRP3?. RC Coll, et al. Cell Death Discov. 2016;2:16019. PMC4979470, F1

The NLRP3 inflammasome signaling pathway. NLRP3 inflammasome activation requires an initial ‘signal 1’, such as toll-like receptor or TNF receptor activation, that activates NF-κB. This priming signal induces the transcription of NLRP3 and pro-IL-1β and also results in post-translational modification of the NLRP3 protein, which is required for activation. A second NLRP3-specific activation signal (‘signal 2’, such as the metabolic substances indicated) triggers conformational changes resulting in the oligomerization of NLRP3. The adapter molecule ASC is recruited through Pyrin domain interactions with NLRP3 and forms large prion-like oligomers. The ASC CARD domain interacts with caspase-1 and ASC oligomers provide a scaffold for caspase-1 dimerization, autocatalytic processing and the generation of active caspase-1. Active caspase-1 processes pro-IL-1β and pro-IL-18 to their active mature forms, which are secreted. Caspase-1 also cleaves Gasdermin-D resulting in inflammatory cell death (pyroptosis).

Candidate Homo sapiens genes, from OCR of the figure and alias matching: TNF, NLRP3, IL1B
